Organism: Homo sapiens
Source: CollecTRI2
Regulator class: other regulator or complex
Content: signed links from curated resources and from text mining of abstracts (ExTRI2); counts in brackets are statements of an increase or a decrease

Activated targets (1):
- NOTCH1 (notch receptor 1): GOA; PMID 20613903

Regulator: FSHB (follicle stimulating hormone subunit beta)
